c-Myb-C/EBPbeta complex
Organism: Mus musculus
Complex Portal accession: CPX-685
Also called: c-Myb - C/EBPbeta complex
Assembly: Heterotrimer

A transcriptional regulatory complex. Interactions between c-Myb and the Cebpb homodimer enable or enhance their cooperative binding and enables Cebpb bound to one site to interact with Myb at another site separated by 80 base pairs. The complex is mainly active in hematopoetic cells and is essential for myeloid differentiation.

Properties: DNA looping mediated by the complex participants brings them into sufficiently close proximity to enable nucloeprotein complex formation, despite the fact that they bind to natural promoters at some distance from one another. Myb binds to the C-terminus of the Cebpb leucine zipper extended tail region and also to the major groove of DNA via three globular subdomains, R1, R2 and R3. Cebpb bZip binds to a major groove of DNA at a site distant from the Myb-binding DNA region. K+ ions mediate the interactions between both complex components.

Gene Ontology: nucleus (GO:0005634); transcriptional activator activity, RNA polymerase II transcription regulatory region sequence-specific binding (GO:0001228); sequence-specific DNA binding, bending (GO:0044374); RNA polymerase II transcription factor complex (GO:0090575); positive regulation of transcription from RNA polymerase II promoter (GO:0045944); RNA polymerase II transcription regulatory region sequence-specific DNA binding (GO:0000977); myeloid cell development (GO:0061515)

Components:
Myb (Transcriptional activator Myb, UniProt P06876), 1 copy
Cebpb (CCAAT/enhancer-binding protein beta, UniProt P28033), 2 copies

PDB structures: 1h89
Evidence: biological system reconstruction evidence by experimental evidence from mixed species used in manual assertion (ECO:0005543)
References: PMID 11792321, PMID 21257317